A lipid-related gene of Rattus norvegicus (LIPID MAPS Proteome Database).

KEGG pathways: Metabolic pathways; Sphingolipid metabolism
GO function: sphingomyelin phosphodiesterase D activity (IEA)
GO process: cellular response to tumor necrosis factor (IEA); ceramide biosynthetic process (IEA); glycerophospholipid catabolic process (IEA); sphingomyelin catabolic process (IEA)
GO component: endoplasmic reticulum (IEA); trans-Golgi network (IEA)
Domains: Sphingomyelin phosphodiesterase 4

This is Smpd4, sphingomyelin phosphodiesterase 4, neutral membrane (Rattus norvegicus).